Cacybp: innate immunity interactions
Curated in InnateDB. Organism: Mus musculus.

Eed physically associates with Cacybp (physical association). coimmunoprecipitation, stem cell, embryo, PMID 24457600